NSG1 (SGD:S000001175)
Organism: Saccharomyces cerevisiae S288C
Type: Gene Ontology causal activity model

Annotated activities:
- NSG1 acts in sterol biosynthetic process [PMID 16270032]
- NSG1 has protein folding chaperone; input HMG2 [PMID 16270032]
Other statements:
- NSG1 (active in nuclear membrane) [PMID 42227952]
- NSG1 (active in nucleus-vacuole junction (existence overlaps cellular response to glucose starvation)) [PMID 42227952]
- NSG1 (active in nucleus-vacuole junction) [PMID 41132095]
- NSG1 (located in cytosol) [PMID 22932476]
- NSG1 (located in endoplasmic reticulum) [PMID 16270032]
- NSG1 (located in endoplasmic reticulum) [PMID 26928762]
- NSG1 (located in nuclear periphery) [PMID 22842922]
- NSG1 (located in nucleus) [PMID 22932476]